RHEA:35467: dimethylsulfoniopropionate demethylase

Enzyme classification: EC 2.1.1.269, dimethylsulfoniopropionate demethylase
Equation: S,S-dimethyl-beta-propiothetin + (6S)-5,6,7,8-tetrahydrofolate = 3-(methylsulfanyl)propanoate + (6S)-5-methyl-5,6,7,8-tetrahydrofolate + H(+)
Left side:
- S,S-dimethyl-beta-propiothetin [S,S-dimethyl-β-propiothetin]: CHEBI:16457; formula C5H10O2S, charge 0; SMILES C[S+](C)CCC(=O)[O-]
- (6S)-5,6,7,8-tetrahydrofolate [(6S)-5,6,7,8-tetrahydrofolate(2−)]: CHEBI:57453; formula C19H21N7O6, charge -2; SMILES Nc1nc2c(c(=O)[nH]1)N[C@@H](CNc1ccc(C(=O)N[C@@H](CCC(=O)[O-])C(=O)[O-])cc1)CN2
Right side:
- 3-(methylsulfanyl)propanoate [3-(methylthio)propionate]: CHEBI:49016; formula C4H7O2S, charge -1; SMILES CSCCC(=O)[O-]
- (6S)-5-methyl-5,6,7,8-tetrahydrofolate [(6S)-5-methyltetrahydrofolate(2−)]: CHEBI:18608; formula C20H23N7O6, charge -2; SMILES CN1c2c(nc(N)[nH]c2=O)NC[C@@H]1CNc1ccc(C(=O)N[C@@H](CCC(=O)[O-])C(=O)[O-])cc1
- H(+) [hydron]: CHEBI:15378; formula H, charge 1; SMILES [H+]
Reaction SMILES (left to right): C[S+](C)CCC(=O)[O-].NC1=NC2=C(N[C@@H](CNC3=CC=C(C(=O)N[C@@H](CCC(=O)[O-])C(=O)[O-])C=C3)CN2)C(=O)N1>>CSCCC(=O)[O-].CN1C2=C(N=C(N)NC2=O)NC[C@@H]1CNC1=CC=C(C(=O)N[C@@H](CCC(=O)[O-])C(=O)[O-])C=C1.[H+]
Status: approved, chemically balanced.
Cross-references: MetaCyc RXN-9736; KEGG R10333

Enzymes curated in Swiss-Prot (2 proteins, 2 organisms):
- Pelagibacter ubique (strain HTCC1062): dmdA, Dimethylsulfoniopropionate demethylase DmdA (Q4FP21; experimental; PMID:18849431)
- Ruegeria pomeroyi (strain ATCC 700808 / DSM 15171 / DSS-3) (Silicibacter pomeroyi): dmdA, Dimethylsulfoniopropionate demethylase DmdA (Q5LS57; experimental; PMID:18849431)

Literature: PMID:18849431, PMID:9396840
